(2S)-2-phospholactate (cpd28137) in ModelSEED biochemistry

formula C3H4O6P, charge -3, mass 170.0; SMILES C[C@H](OP(=O)([O-])[O-])C(=O)[O-]; InChIKey CSZRNWHGZPKNKY-REOHCLBHSA-K

Synonyms: (S)-phospholactate; (S)-phospholactic acid; L-phospholactate; L-phospholactic acid

MetaCyc S-PHOSPHOLACTATE; BiGG 2plac__L

Formed in:
- GTP + L-Lactate <=> GDP + H+ + (2S)-2-phospholactate (rxn24595)
Consumed in:
- GTP + H+ + (2S)-2-phospholactate <=> PPi + lactyl-(2)-diphospho-(5')-guanosine (rxn24596, EC 2.7.7.68)